cis-cyclopropane-methoxy-meroacid-1-mycolate (cpd16941) in ModelSEED biochemistry

formula C85H167O4, charge -1, mass 1251.0

Formed in:
- H2O + carboxy hexacosanoyl-CoA + cis-cyclopropane-methoxy-meroacid-1-AMP <=> CoA + CO2 + AMP + cis-cyclopropane-methoxy-meroacid-1-mycolate (rxn13510)
Consumed in:
- cis-cyclopropane-methoxy-meroacid-1-mycolate <=> mycolate compounds (all) (rxn13500)
- H+ + cis-cyclopropane-methoxy-meroacid-1-mycolate + Polyprenyl-mannose <=> H2O + cis-cyclopropane-methoxy-meroacid-1-mycolate-ppm (rxn13523)